O-3-methylbutanoyl-(R)-carnitine(in) = O-3-methylbutanoyl-(R)-carnitine(out)
Rhea reaction RHEA:74339

Left side:
- O-3-methylbutanoyl-(R)-carnitine [isovaleryl-L-carnitine] (inside): CHEBI:70819; formula C12H23NO4, charge 0; SMILES CC(C)CC(=O)O[C@H](CC(=O)[O-])C[N+](C)(C)C
Right side:
- O-3-methylbutanoyl-(R)-carnitine [isovaleryl-L-carnitine] (outside): CHEBI:70819; formula C12H23NO4, charge 0; SMILES CC(C)CC(=O)O[C@H](CC(=O)[O-])C[N+](C)(C)C
Reaction SMILES (left to right): CC(C)CC(=O)O[C@H](CC(=O)[O-])C[N+](C)(C)C>>CC(C)CC(=O)O[C@H](CC(=O)[O-])C[N+](C)(C)C
Status: approved, transport across a membrane, chemically balanced.
Specific form of: an O-acyl-(R)-carnitine(in) = an O-acyl-(R)-carnitine(out) (RHEA:74347)

Enzymes curated in Swiss-Prot (5 proteins, 5 organisms):
- Mus musculus (Mouse): Slc22a1, Solute carrier family 22 member 1 (O08966; experimental; PMID:34040533)
- Bos taurus (Bovine): SLC22A1, Solute carrier family 22 member 1 (A7MBE0; by similarity)
- Oryctolagus cuniculus (Rabbit): SLC22A1, Solute carrier family 22 member 1 (O77504; by similarity)
- Rattus norvegicus (Rat): Slc22a1, Solute carrier family 22 member 1 (Q63089; by similarity)
- Sus scrofa (Pig): SLC22A1, Solute carrier family 22 member 1 (Q863T6; by similarity)

Literature: PMID:34040533
